cyanidin
Ovis aries, Comparative Toxicogenomics Database, MeSH C017154

Cyanidin results in decreased activity of protein:
- PTGS1, PTGS2 (PMID 10075763)
